MIBiG BGC0003207: Nonopeptin A, Nonopeptin B, Nonopeptin C, Nonopeptin D

Organism: Nonomuraea sp. NPDC050556 (NCBI taxon 3364369)
Biosynthetic class: NRPS
Locus: JBITGU010000002, positions 743273-785037. Evidence linking the locus to the compound: Homology-based prediction [doi:10.1021/jacsau.5c01236]
Annotation: completeness complete, quality questionable.

Compounds
- Nonopeptin A: C43H53ClN12O13, 980.3500 Da; SMILES O=C(N[C@@H]1CNC([C@@H](CC2=CNC3=C2C=C([N+]([O-])=O)C=C3)NC(CN(C)C([C@H](C(C)CC)NC(C(C(C(N)=O)O)NC(CC[C@H](N)C(O)=O)=O)=O)=O)=O)=O)[C@H](CC4=CNC5=C4C=C(Cl)C=C5)NC1=O; bioactivity: Antibacterial; structure evidence: Mass spectrometry [doi:10.1021/jacsau.5c01236]
- Nonopeptin B: C43H53N13O15, 991.3800 Da; SMILES O=C(N[C@@H]1CNC([C@@H](CC2=CNC3=C2C=C([N+]([O-])=O)C=C3)NC(CN(C)C([C@H](C(C)CC)NC(C(C(C(N)=O)O)NC(CC[C@H](N)C(O)=O)=O)=O)=O)=O)=O)[C@H](CC4=CNC5=C4C=C([N+]([O-])=O)C=C5)NC1=O; bioactivity: Antibacterial; structure evidence: Mass spectrometry [doi:10.1021/jacsau.5c01236]
- Nonopeptin C: C42H51ClN12O13, 966.3400 Da; SMILES O=C(N[C@@H]1CNC([C@@H](CC2=CNC3=C2C=C([N+]([O-])=O)C=C3)NC(CN(C)C([C@H](C(C)C)NC(C(C(C(N)=O)O)NC(CC[C@H](N)C(O)=O)=O)=O)=O)=O)=O)[C@H](CC4=CNC5=C4C=C(Cl)C=C5)NC1=O; bioactivity: Antibacterial; structure evidence: Mass spectrometry [doi:10.1021/jacsau.5c01236]
- Nonopeptin D: C42H51N13O15, 977.3600 Da; SMILES O=C(N[C@@H]1CNC([C@@H](CC2=CNC3=C2C=C([N+]([O-])=O)C=C3)NC(CN(C)C([C@H](C(C)C)NC(C(C(C(N)=O)O)NC(CC[C@H](N)C(O)=O)=O)=O)=O)=O)=O)[C@H](CC4=CNC5=C4C=C([N+]([O-])=O)C=C5)NC1=O; bioactivity: Cytotoxic, Antibacterial; structure evidence: Mass spectrometry [doi:10.1021/jacsau.5c01236]

Annotated genes
- nopE (MFI6320154.1): alpha/beta fold hydrolase
- nopF (MFI6320155.1): NRPS; amino acid adenylation domain-containing protein
- nopG (MFI6320156.1): NRPS, amino acid adenylation domain-containing protein
- nopL (MFI6320161.1): NRPS; amino acid adenylation domain-containing protein
- nopA (MFI6320150.1): thioesterase II family protein
- nopB (MFI6320151.1): ABC transporter permease
- nopC (MFI6320152.1): ATP-binding cassette domain-containing protein
- nopD (MFI6320153.1): TauD/TfdA family dioxygenase
- nopH (MFI6320157.1): MbtH family protein
- nopI (MFI6320158.1): 2,3-diaminopropionate biosynthesis protein SbnA
- nopJ (MFI6320159.1): 2,3-diaminopropionate biosynthesis protein SbnB
- nopK (MFI6320160.1): TauD/TfdA family dioxygenase
- nopM (MFI6320162.1): BTAD domain-containing putative transcriptional regulator
- nopN (MFI6320163.1): BTAD domain-containing putative transcriptional regulator
- nopO (MFI6320164.1): cation:proton antiporter
- nopP (MFI6320165.1): 5-nitrotryptophan synthase
- nopQ (MFI6320166.1): nitric oxide synthase oxygenase
- nopR (MFI6320167.1): tryptophan halogenase family protein
- nopS (MFI6320168.1): flavin reductase family protein

References: doi:10.1021/jacsau.5c01236